# C1c-C5a:*-*:C1b+C2b+O2a-C1b+C2b+O5a; O2a-O5a:O1a-*:C1c-C5a
KEGG reaction class RC03573 (atom-type changes at the reaction centre, the different atoms and the matched atoms)

## Substrate-product pairs
12(S)-HPETE / 12-OxoETE
12-OxoETE / 12(R)-HPETE

## Reactions
12(R)-HPETE <=> 12-OxoETE + H2O (R13044)
12(S)-HPETE <=> 12-OxoETE + H2O (R13045)

## Pathways
Arachidonic acid metabolism (rn00590)

## Orthologs
hydroperoxy icosatetraenoate dehydratase/isomerase [EC:4.2.1.152 5.4.4.7] (K18684)
